Globoid Cell Leukodystrophy (SMP0000348, PW000202)

Organism: Homo sapiens
Category: Metabolite Pathway / Disease

Summary:
Globoid Cell Leukodistrophy (GLD), also called Krabbe disease and galactosylceramide lipidosis, is an extremely rare inherited inborn error of metabolism (IEM). It is a degenerative disorder that affects the nervous system. It has an estimated prevalence of 1/100,000 in the Northern European population and a worldwide incidence of 1/100,000-1/250,000 live births. GLD is an autosomal recessive disorder that is caused by a deficiency of an enzyme called galactosylceramidase. Galactosylceramidase is a lysosomal protein that hydrolyzes the galactose ester bonds of ceramides and ceramide derivatives including galactocerebroside, galactosylsphingosine (psychosine), lactosylceramide, and monogalactosyldiglyceride. More specifically, galactosylceramidase is an enzyme that is involved in the catabolism (via the removal of galactose) of galactosylceramide, a major lipid in myelin, kidney, and epithelial cells of the small intestine and colon. Defects in galactosylceramidase lead to the accumulation of cytotoxic psychosine, which ultimately leads to apoptosis of oligodendrocytes and demyelination. As a result, this enzyme deficiency impairs the growth and maintenance of myelin, the protective sheath around nerve cell axons that ensures that electrical impulses are rapidly transmitted. GLD is part of a group of disorders known as leukodystrophies, which result from the loss of myelin (demyelination). GLD is also characterized by the abnormal presence of globoid cells, which are globe-shaped cells that often have multiple nuclei. There are three different phenotypes for GLD: infantile, juvenile, and late-onset. Neurodegeneration and early death (at age 2-3) occur in most infantile cases. In juvenile patients, the disease is often fatal 2-7 years after the symptoms begin. Adult-onset patients can survive many years after symptoms first manifest. The symptoms of infantile GLD usually begin during the first year of life. Typically, the initial signs and symptoms include feeding difficulties, episodes of fever without any sign of infection, irritability, stiff posture, muscle weakness, and slowed mental and physical development. Muscles continue to weaken as the disease progresses which decreases the infant's ability to move, chew, swallow, and breathe. It is also common for affected infants to experience vision loss and seizures. Treatment is limited to hematopoietic stem cell transplantation in pre-symptomatic infantile patients and mildly affected late-onset patients. Stem cell transplants have been shown to slow the progression of the disease.

Reactions and transport:
1. Palmityl-CoA + L-Serine => 3-Dehydrosphinganine + Carbon dioxide; enzyme: Serine palmitoyltransferase 1 (SPTLC2, SPTLC1); EC 2.3.1.50; in Cytosol
2. Dihydroceramide => Sphinganine; enzyme: Alkaline ceramidase 3 (ACER3); EC 3.5.1.-; in Cytosol
3. Sphinganine + NADPH => 3-Dehydrosphinganine + NADP; enzyme: 3-ketodihydrosphingosine reductase (KDSR); EC 1.1.1.102; in Cytosol
4. Sphinganine + Adenosine triphosphate => Adenosine diphosphate + Sphinganine 1-phosphate; enzyme: Sphingosine kinase 2 (SPHK2); EC 2.7.1.91; in Cytosol
5. Sphinganine 1-phosphate + Adenosine diphosphate => Adenosine triphosphate + Sphinganine; enzyme: Sphingosine-1-phosphate phosphatase 2 (SGPP2); EC 3.1.3.-; in Endoplasmic Reticulum
6. Sphinganine 1-phosphate + Water => Phosphate + Sphinganine; enzyme: Lipid phosphate phosphohydrolase 1 (PLPP1); EC 3.1.3.4; in Cell Membrane
7. Sphinganine 1-phosphate => Palmitaldehyde + O-Phosphoethanolamine; enzyme: Sphingosine-1-phosphate lyase 1 (SGPL1); EC 4.1.2.27; in Endoplasmic Reticulum Membrane
8. Dihydroceramide => Ceramide (d18:1/18:0); enzyme: Sphingolipid delta(4)-desaturase/C4-hydroxylase DES2 (DEGS2); in Endoplasmic Reticulum Membrane
9. Adenosine triphosphate + Ceramide (d18:1/18:0) => Adenosine diphosphate + CerP(d18:1/18:0); enzyme: Ceramide kinase (CERK); EC 2.7.1.138; in Cell Membrane
10. CerP(d18:1/18:0) + Water => Phosphate + Ceramide (d18:1/18:0); enzyme: Lipid phosphate phosphohydrolase 1 (PLPP1); EC 3.1.3.4; in Cell Membrane
11. Water + Ceramide (d18:1/18:0) => Sphingosine; enzyme: Alkaline ceramidase 1 (ACER1); EC 3.5.1.23; in Endoplasmic Reticulum Membrane
12. Phosphate + Sphingosine => Sphingosine 1-phosphate + Water; enzyme: Lipid phosphate phosphohydrolase 1 (PLPP1); EC 3.1.3.4; in Cell Membrane
13. Sphingosine 1-phosphate + Adenosine diphosphate => Sphingosine + Adenosine triphosphate; enzyme: Sphingosine-1-phosphate phosphatase 2 (SGPP2); EC 3.1.3.-; in Endoplasmic Reticulum Membrane
14. Sphingosine + Adenosine triphosphate => Sphingosine 1-phosphate + Adenosine diphosphate; enzyme: Sphingosine kinase 2 (SPHK2); EC 2.7.1.91; in Endoplasmic Reticulum Membrane
15. Sphingosine 1-phosphate => Palmitaldehyde + O-Phosphoethanolamine; enzyme: Sphingosine-1-phosphate lyase 1 (SGPL1); EC 4.1.2.27; in Endoplasmic Reticulum Membrane
16. Ceramide (d18:1/18:0) + Uridine diphosphate glucose => Glucosylceramide (d18:1/18:0) + Uridine 5'-diphosphate; enzyme: Ceramide glucosyltransferase (UGCG); EC 2.4.1.80; in Endoplasmic Reticulum Membrane
17. Water + Glucosylceramide (d18:1/18:0) => D-Glucose + Ceramide (d18:1/18:0); enzyme: Glucosylceramidase (GBA1); EC 3.2.1.45; in Lysosome
18. Ceramide (d18:1/18:0) => Galactosylceramide (d18:1/18:0); enzyme: 2-hydroxyacylsphingosine 1-beta-galactosyltransferase (UGT8); EC 2.4.1.45; in Endoplasmic Reticulum Membrane
19. Galactosylceramide (d18:1/18:0) => Ceramide (d18:1/18:0); enzyme: Galactocerebrosidase (GALC); EC 3.2.1.46; in Lysosome
20. Ceramide (d18:1/18:0) + PC(15:0/18:2(9Z,12Z)) => SM(d18:1/18:0) + Galactosylglycerol; enzyme: Phosphatidylcholine:ceramide cholinephosphotransferase 1 (SGMS1); EC 2.7.8.27; in Golgi apparatus
21. Water + SM(d18:1/18:0) => Ceramide (d18:1/18:0) + Phosphorylcholine; enzyme: Ectonucleotide pyrophosphatase/phosphodiesterase family member 7 (ENPP7); EC 3.1.4.12; in Golgi apparatus
22. Ceramide (d18:1/18:0) => CerP(d18:1/18:0); enzyme: Sphingosine-1-phosphate phosphatase 2 (SGPP2); EC 3.1.3.-; in Endoplasmic Reticulum Membrane
23. Galactosylceramide (d18:1/18:0) => N-Acetylneuraminyl-galactosylceramide (d18:1/18:0); enzyme: Sialidase-3 (NEU3); EC 3.2.1.18; in Endoplasmic Reticulum
24. Phosphoadenosine phosphosulfate + Galactosylceramide (d18:1/18:0) => 3-O-Sulfogalactosylceramide (d18:1/18:0) + Adenosine 3',5'-diphosphate; enzyme: Galactosylceramide sulfotransferase (GAL3ST1); EC 2.8.2.11; in Golgi apparatus
25. Water + 3-O-Sulfogalactosylceramide (d18:1/18:0) => Galactosylceramide (d18:1/18:0) + Sulfate; enzyme: Arylsulfatase A (ARSA); EC 3.1.6.8; in Lysosome
26. Glucosylceramide (d18:1/18:0) + Uridine diphosphate glucose => Uridine 5'-diphosphate + Lactosylceramide (d18:1/18:0); enzyme: Beta-1,4-galactosyltransferase 6 (B4GALT6); in Golgi apparatus
27. Lactosylceramide (d18:1/18:0) => Glucosylceramide (d18:1/18:0); enzyme: Beta-galactosidase (GLB1); EC 3.2.1.23; in Cytosol
28. Galabiosylceramide (d18:1/18:0) + Phosphoadenosine phosphosulfate => Galabiosylceramide sulfate (d18:1/18:0) + Adenosine 3',5'-diphosphate; enzyme: Galactosylceramide sulfotransferase (GAL3ST1); EC 2.8.2.11; in Golgi apparatus
29. Galabiosylceramide (d18:1/18:0) => Galactosylceramide (d18:1/18:0) + D-Galactose; enzyme: Alpha-galactosidase A (GLA); EC 3.2.1.22; in Lysosome

Linked pathways:
Glycine and Serine Metabolism (SMP0000004) via L-Serine

Proteins:
Lipid phosphate phosphohydrolase 1 (PLPP1, O14494); Galactocerebrosidase (GALC, P54803); Arylsulfatase A (ARSA, P15289); Sialidase-3 (NEU3, Q9UQ49); Galactosylceramide sulfotransferase (GAL3ST1, Q99999); Ceramide glucosyltransferase (UGCG, Q16739); Glucosylceramidase (GBA1, P04062); Alpha-galactosidase A (GLA, P06280); Sphingosine-1-phosphate lyase 1 (SGPL1, O95470); Beta-1,4-galactosyltransferase 6 (B4GALT6, Q9UBX8); Alkaline ceramidase 3 (ACER3, Q9NUN7); Sphingolipid delta(4)-desaturase/C4-hydroxylase DES2 (DEGS2, Q6QHC5); Ceramide kinase (CERK, Q8TCT0); Serine palmitoyltransferase 1 (SPTLC1, O15269); Serine palmitoyltransferase 2 (SPTLC2, O15270); Alkaline ceramidase 1 (ACER1, Q8TDN7); Phosphatidylcholine:ceramide cholinephosphotransferase 1 (SGMS1, Q86VZ5); 3-ketodihydrosphingosine reductase (KDSR, Q06136); Sphingosine kinase 2 (SPHK2, Q9NRA0); Ectonucleotide pyrophosphatase/phosphodiesterase family member 7 (ENPP7, Q6UWV6); Beta-galactosidase (GLB1, P16278); 2-hydroxyacylsphingosine 1-beta-galactosyltransferase (UGT8, Q16880); Sphingosine-1-phosphate phosphatase 2 (SGPP2, Q8IWX5)

Metabolites:
3-Dehydrosphinganine; 3-O-Sulfogalactosylceramide (d18:1/18:0); Adenosine 3',5'-diphosphate; Adenosine diphosphate; Adenosine triphosphate; Carbon dioxide; CerP(d18:1/18:0); Ceramide (d18:1/18:0); D-Galactose; D-Glucose; Dihydroceramide; Galabiosylceramide (d18:1/18:0); Galabiosylceramide sulfate (d18:1/18:0); Galactosylceramide (d18:1/18:0); Galactosylglycerol; Glucosylceramide (d18:1/18:0); L-Serine; Lactosylceramide (d18:1/18:0); N-Acetylneuraminyl-galactosylceramide (d18:1/18:0); NADP; NADPH; O-Phosphoethanolamine; PC(15:0/18:2(9Z,12Z)); Palmitaldehyde; Palmityl-CoA; Phosphate; Phosphoadenosine phosphosulfate; Phosphorylcholine; SM(d18:1/18:0); Sphinganine; Sphinganine 1-phosphate; Sphingosine; Sphingosine 1-phosphate; Sulfate; Uridine 5'-diphosphate; Uridine diphosphate glucose; Water

References:
PMID 1778346, PMID 8940268, PMID 7417782, PMID 9272171, PMID 15326231, PMID 1817026, PMID 16607461, PMID 9338580, PMID 25240259, PMID 20920666, PMID 9363775, PMID 9628581, PMID 11242114, PMID 23629659